Compound: Pyrene-4,5-dione
KEGG compound C18251
Also called: 4,5-Pyrenequinone

Properties
Formula: C16H8O2
Exact mass: 232.0524
Mol weight: 232.23

Reactions
Pyrene-4,5-dione <=> Phenanthrene-4,5-dicarboxylate (R09218, EC 1.6.-.-)
Pyrene-4,5-dione + NADH + H+ <=> 4,5-Dihydroxypyrene + NAD+ (R09219, EC 1.6.5.-)
4,5-Dihydroxypyrene <=> Pyrene-4,5-dione (R09239)

Pathways
Polycyclic aromatic hydrocarbon degradation (map00624)
Microbial metabolism in diverse environments (map01120)

Cross-references
CAS: 6217-22-7
PubChem: 103061433
ChEBI: 81602
